COA1
Organism: Homo sapiens

Complexes listed under this subunit:
- MITRAC complex: CMC1, COX14, TIMM21, COA1, COA3 [SIGNOR]